Relations of Homo sapiens Pyruvic acid in INOH, through Pathway Commons
Pathway Commons derived these pairs by rule from the database's reactions. Any PMIDs belong to those reactions, and may not test the pair. Where INOH names a whole class, such as kinases, every member is listed, tested or not.

Pyruvic acid is produced from Orthophosphate.